MNXR105541: Amino Acid-Polyamine-Organocation (APC)

Reaction: L-serine [side 1] + L-phenylalanine [side 2] = L-serine [side 2] + L-phenylalanine [side 1]
Mass and charge balanced. Transport between compartments.
Compounds:
- L-serine (MNXM737787; chebi:33384), C3H7NO3, charge 0, SMILES [NH3+][C@@H](CO)C(=O)[O-]
- L-phenylalanine (MNXM741664; chebi:58095), C9H11NO2, charge 0, SMILES [NH3+][C@@H](CC1=CC=CC=C1)C(=O)[O-]
EC numbers: 2.A.3.8.1

The same reaction in each source database:
- BiGG r1587 (Amino Acid-Polyamine-Organocation (APC)): L-Serine [cytosol] + L-Phenylalanine [extracellular] = L-Phenylalanine [cytosol] + L-Serine [extracellular]
- Rhea 71035: L-serine(in) + L-phenylalanine(out) = L-serine(out) + L-phenylalanine(in)
- VMH r1587: L-serine [extracellular] + L-phenylalanine [cytosol] => L-serine [cytosol] + L-phenylalanine [extracellular]
